The AMPK/NFKB Pathway in BA and the Intervention of TMP
Tetramethylpyrazine modulates airway inflammation and remodeling in bronchial asthma: A review. Zichao Han, et al. Clinics (Sao Paulo). 2025;80(NA). PMC12492261, F4

Mechanisms of the AMPK/NF-κB Pathway in BA and the Intervention of TMP. AMPK, AMP-activated Protein Kinase; IL, Interleukin; NF-κB, Nuclear Factor-κB; TMP, Tetramethylpyrazine

Text mining of the figure suggests these Homo sapiens genes: NFKB1, IL4, IL5, PRKAA1, PRKAA2, PRKAB1, PRKAB2, PRKAG1, PRKAG2, PRKAG3, EMP1
